IFRD2: innate immunity interactions
Curated in InnateDB. Organism: Homo sapiens.

APP physically associates with IFRD2 (physical association). protein array, PMID 21832049